# V/A-type H+/Na+-transporting ATPase subunit B
KEGG ortholog K02118
Symbol: ATPVB, ntpB, atpB

Pathways
Oxidative phosphorylation (map00190)
Metabolic pathways (map01100)

Modules
V/A-type ATPase, prokaryotes (M00159)

Cross-references
COG: COG1156
TC: 3.A.2.2 3.A.2.3

References
Takase K et al. Sequencing and characterization of the ntp gene cluster for vacuolar-type Na(+)-translocating ATPase of Enterococcus hirae. J Biol Chem 269:11037-44 (1994) PMID:8157629
